Pathway figure: Illustration of NFKB signaling pathway depicting classical and alternative arms
Paper: NF-κB signaling and bone resorption. Y. Abu-Amer. Osteoporos Int. ;24(9):10.1007/s00198-013-2313-x. PMC3884829, F1

Caption: Illustration of NF-κB signaling pathway depicting classical and alternative arms. Ligand (L) binding to its cell membrane (CM) receptor (R) initiates recruitment and formation of a signaling cluster at the distal end of the receptor. Signaling complexes contain a large number of proteins including TNF receptor-associated factors (TRAFs), the tyrosine kinase c-Src, p62, cellular inhibitors of apoptosis (c-IAP), and TNF receptor-interacting protein (RIP). This cluster utilizes lysine 63-linked polyubiquitination chains (K63-pUB) to recruit and activate the MAP kinases TGF-β-activated kinase (TAK1) and NF-κB-inducing kinase (NIK) which in turn activate the canonical and alternative IKK complexes, respectively. Activated IKK1 and IKK2 phosphorylate (pp) their respective p100/NF-kB and IkB targets, which are subsequently degraded. Processed p52 along with RelB as well as liberated p50/p65 dimers translocate to the nucleus (Nuc), bind to DNA sequences, and activate transcription. L ligand, R receptor, CM cytoplasmic membrane, Nuc nucleus, p phosphorylation
